Pathway figure: AA induces increased AKT phosphorylation
Paper: Vitamin C Modulates the PI3K/AKT Pathway via Glutamate and Nitric Oxide in Developing Avian Retina Cells in Culture. Aline T. Duarte-Silva, et al. Brain Sci. 2025 Apr;15(4). PMC12025763, F7
Possible Homo sapiens genes, matched automatically to the figure's text: AKT1, AKT2, AKT3, PIK3CA, PIK3CB, PIK3CD, PIK3CG, PIK3R3, PIK3R4, PIK3R5, PIK3R6, PIK3R1, PIK3R2, NOS1, NOS2, NOS3, GRIN1, GRIN2A, GRIN2B, GRIN2C, GRIN2D, GRIN3A, GRIN3B

Caption: AA induces increased AKT phosphorylation. (1) Glutamate is released from presynaptic neuron into synaptic cleft. (2) Vitamin C treatment inhibits glutamate reuptake by EAAT3. (3) Glutamate accumulation increases activation of ionotropic NMDA and AMPA/KAINATE receptors in postsynaptic cell. Therefore, intracellular calcium levels are increased. Calcium interacts with calmodulin forming complex that activates enzyme NOS. (4) NOS activation induces increase in NO production. (5) NO diffuses rapidly and activates PI3K signaling pathway through unknown mechanism. (6) PI3K/AKT signaling pathway is activated, promoting changes in intracellular signaling cascades that regulate cellular processes such as survival, proliferation, and metabolism. Figure created in bioRender platform
